Regulator: PSK1
Species: Saccharomyces cerevisiae S288C
Database: Saccharomyces Genome Database
Regulator gene: YAL017W, serine/threonine protein kinase PSK1

Activated targets (1):
- CBF1 (YJR060W), Cbf1p
